MNXR173217: N-Acylsphingosine amidohydrolase

Reaction: Ceramide (MNXM1105911) + H2O (WATER) = sphing-4-enine (MNXM1364421) + Fatty acid (MNXM739622)
Not balanced or not checked.
EC numbers: 3.5.1.23 (ceramidase)

The same reaction in each source database:
- ModelSEED rxn15216 (N-Acylsphingosine amidohydrolase; R01494): H2O + Ceramide = Sphingoid + Fatty acid
